A compound

## Properties
  Formula: C6H7O3SR

## Reactions
  3-Hydroxyglutaryl-[acp] methyl ester <=> this compound + H2O (R10117, EC 4.2.1.59)
  this compound + NADPH + H+ <=> Glutaryl-[acp] methyl ester + NADP+ (R10118, EC 1.3.1.10)

## Pathways
  Biotin metabolism (map00780)
  Metabolic pathways (map01100)
  Biosynthesis of cofactors (map01240)

## Modules
  Pimeloyl-ACP biosynthesis, BioC-BioH pathway, malonyl-ACP => pimeloyl-ACP (M00572)

This compound is Enoylglutaryl-[acp] methyl ester.
KEGG compound C20374
Also called: Enoylglutaryl-[acyl-carrier protein] methyl ester

## Cross-references
  PubChem: 163312112
